Alpha-lipomycin biosynthetic gene cluster (DoBISCUIT)

Organism: Kitasatospora aureofaciens; strain Tü117

Genes, in cluster order
- lipReg1 (Alip_00010, DQ176871 675-1, -): two-component system response regulator. 4.1 transcriptional regulator
- lipReg2 (Alip_00020, DQ176871 2019-760, -): two-component system histidine kinase. 5.1 general function
  note: putative two-component system sensor kinase
  PMID 16723573: Biosynthetic gene cluster for the polyenoyltetramic acid alpha-lipomycin. (Antimicrob Agents Chemother. , 2006) PMID 19585113: Characterization and analysis of the regulatory network involved in control of lipomycin biosynthesis in Streptomyces aureofaciens Tu117. (Appl Microbiol Biotechnol. , 2010) Curator's comment: [PMID: 16723573](2006) alpha-lipomycin生合成遺伝子クラスターに関する文献。 lipReg2(419 aa): regulation lipReg2 自体の機能実験は行われておらず、two-component system sensor kinaseとの相同性が示されているのみ。 --- [PMID: 19585113](2010) alpha-lipomycin生合成に関与するregulatory networkに関する文献。 lipReg2 挿入変異株ではalpha-lipomycinの生産が野生株と比較して低くなること、この変異株にlipReg2を相補するとalpha- lipomycinの生産が回復することが示されている。 さらに、lipReg2変異株ではlipReg1, lipReg3, lipReg5の転写は野生株と変わらないが、lipReg4の発現が低くなることが示されている。また同様に、lipReg1変異株では lipReg2, lipReg3, lipReg5の転写は野生株と変わらないが、lipReg4の発現が低くなることより、二成分制御系lipReg1, lipReg2によって、lipReg4の転写が調節されることが示唆されている。 Family/Domain FD IPR011712 Curator's comment: [IPR011712] Signal transduction histidine kinase, subgroup 3, dimerisation and phosphoacceptor domain (Domain) Function GO:0000155 two-component sensor activity GO:0046983 protein dimerization activity
- lipX1 (Alip_00030, DQ176871 2569-2958, +): putative endoribonuclease. 5.1 general function
  PMID 16723573: Biosynthetic gene cluster for the polyenoyltetramic acid alpha-lipomycin. (Antimicrob Agents Chemother. , 2006) PMID 19585113: Characterization and analysis of the regulatory network involved in control of lipomycin biosynthesis in Streptomyces aureofaciens Tu117. (Appl Microbiol Biotechnol. , 2010) Curator's comment: [PMID: 16723573](2006) alpha-lipomycin生合成遺伝子クラスターに関する文献。 lipX1(129 aa) lipX1 自体の機能は予測されておらず、文献中ではguanyl-specific ribonucleaseとの相同性が示されているのみ。 --- [PMID: 19585113](2010) alpha-lipomycin生合成に関与するregulatory networkに関する文献。 lipX1の挿入変異株を作成し、変異株におけるalpha-lipomycin生産量が野生株よりも低くなることを確認している。また、lipX1を相補することによって、野生株よりもalpha-lipomycin生産量は増加する。 Related Reference ACC P30289 PmId PMID 9367812: ( , ) Curator's comment: <Guanyl-specific ribonuclease Sa3, Streptomyces aureofaciens, BLAST 9; id=60%> --- [PMID: 9367812](1997) Streptomyces aureofacienにおけるribonucleasesである Sa, Sa2, Sa3の遺伝子をクローニングして、E. coliで発現させて活性を調べている。 --- [PMID :12228255](2002) Streptomyces aureofaciensにおけるRibonuclease (RNase) Sa3に関してのX線結晶構造解析を行った文献。 Family/Domain FD IPR000026 Curator's comment: [IPR000026] Guanine-specific ribonuclease N1/T1 (Family) Function GO:0003723 RNA binding GO:0004521 endoribonuclease activity
- lipEx1 (Alip_00040, DQ176871 5480-3180, -): putative drug resistance transporter. 4.3 transport
  note: putative efflux protein
  PMID 16723573: Biosynthetic gene cluster for the polyenoyltetramic acid alpha-lipomycin. (Antimicrob Agents Chemother. , 2006) Curator's comment: [PMID: 16723573](2006) alpha-lipomycin生合成遺伝子クラスターに関する文献。 lipEX1(766 aa): resistance lipEX1自体の機能実験は行われておらず、Streptomyces albonigerのpuromycin resistance protein Pur8をはじめとするefflux proteinとの相同性より、alpha-lipomycinのexporterであると予想している。 Related Reference ACC P42670 PmId PMID 7916693: The pur8 gene from the pur cluster of Streptomyces alboniger encodes a highly hydrophobic polypeptide which confers resistance to puromycin. (Eur J Biochem. , 1993) Curator's comment: <Puromycin resistance protein pur8, Streptomyces alboniger, BLAST 27; id=47%> Streptomyces albonigerにおけるpur cluster 中に新規のpuromycin-resistance determinant (pur8)を同定した文献。pur8遺伝子のクローニングを行い、Streptomyces lividansで発現させてpuromycin抵抗性が高くなることを確認している。
- lipReg3 (Alip_00050, DQ176871 5947-5477, -): MarR family transcriptional repressor. 4.1 transcriptional regulator
  note: putative MarR-family transcriptional regulator
  PMID 16723573: Biosynthetic gene cluster for the polyenoyltetramic acid alpha-lipomycin. (Antimicrob Agents Chemother. , 2006) PMID 19585113: Characterization and analysis of the regulatory network involved in control of lipomycin biosynthesis in Streptomyces aureofaciens Tu117. (Appl Microbiol Biotechnol. , 2010) Curator's comment: [PMID: 16723573](2006) alpha-lipomycin生合成遺伝子クラスターに関する文献。 lipReg3(156 aa): regulation lipReg3 自体の機能実験は行われておらず、MarR-family transcriptional regulatorとの相同性が示されているのみ。 --- [PMID: 19585113](2010) alpha-lipomycin生合成に関与するregulatory networkに関する文献。 lipReg3挿入変異株では野生株に比べてalpha-lipomycinの生産が4倍以上に上昇し、この変異株にlipReg3を相補するとalpha-lipomycinの生産が野生株の1/3程度となることが示されており、LipReg3はalpha-lipomycin生産に対してnegativeに制御している可能性が示唆されている。 さらに、lipReg3挿入変異株ではlipEx1(lipomycin exporterとして機能することが推測)の発現量が野生株に比べて有意に上昇しており、LipReg3はlipEx1の発現を制御している可能性が示されている。 Family/Domain FD IPR000835 Curator's comment: [IPR000835] HTH transcriptional regulator, MarR (Family) function: GO:0003700 sequence-specific DNA binding transcription factor activity
- lipReg4 (Alip_00060, DQ176871 6203-8713, +): transcriptional activator. 4.1 transcriptional regulator
  note: putative LuxR-family transcriptional activator
  PMID 16723573: Biosynthetic gene cluster for the polyenoyltetramic acid alpha-lipomycin. (Antimicrob Agents Chemother. , 2006) PMID 19585113: Characterization and analysis of the regulatory network involved in control of lipomycin biosynthesis in Streptomyces aureofaciens Tu117. (Appl Microbiol Biotechnol. , 2010) Curator's comment: [PMID: 16723573](2006) alpha-lipomycin生合成遺伝子クラスターに関する文献。 lipReg4(836 aa): regulation lipReg4自体の機能実験は行われておらず、LAL familyに属するregulatorとの相同性が示されているのみ --- [PMID: 19585113](2010) alpha-lipomycin生合成に関与するregulatory networkに関する文献。 lipReg4挿入変異株ではalpha-lipomycinが全く生産されないこと、この変異株にlipReg4を相補するとalpha-lipomycinの生産が回復するが、野生株よりは低くなることが示されており、LipReg4はalpha-lipomycin生産に対しての主要なtranscriptional activatorである可能性が示唆されている。 さらに、lipReg4挿入変異株ではlipPks, lipNrps, lipDig3の発現が見られないことを確認しており、LipReg4はlip genesのactivatorであることを裏付けている。また、lipReg4自身の発現は二成分制御系lipReg1, lipReg2の発現に依ることが示されている。
- lipGtf (Alip_00070, DQ176871 10399-9167, -): glycosyltransferase. D-digitoxose; 2.3 modification addition of sugar moiety
  note: putative glycosyltransferase
  PMID 16723573: Biosynthetic gene cluster for the polyenoyltetramic acid alpha-lipomycin. (Antimicrob Agents Chemother. , 2006) Curator's comment: alpha-lipomycin生合成遺伝子クラスターに関する文献。 lipGtf(410 aa): glycosyltransferase 相同性より、glycosyltransferaseであると予想し、digitoxose moietyをbeta-lipomycinに付ける反応を司るとしている。 また、lipGtfを不活化したmutantを作成し、alpha-lipomycinが生産されないことを確認している。このmutantでは、alpha-lipomycinの代わりにdigitoxose moietyを欠いたbeta-lipomycinが生産されることを確認している。 Family/Domain FD IPR006326 Curator's comment: [IPR006326] UDP-glycosyltransferase, MGT (Family) GO:0016758 transferase activity, transferring hexosyl groups
- lipDig1 (Alip_00080, DQ176871 11284-10415, -): putative glucose-1-phosphate thymidylyltransferase putative dTDP-glucose synthase. D-digitoxose; 2.3 modification addition of sugar moiety; EC 2.7.7.24
  note: putative dNDP-glucose synthase
  PMID 16723573: Biosynthetic gene cluster for the polyenoyltetramic acid alpha-lipomycin. (Antimicrob Agents Chemother. , 2006) Curator's comment: alpha-lipomycin生合成遺伝子クラスターに関する文献。 lipDig1(289 aa): NDP-D-glucose synthase lipDig1自体の機能実験は行われていないが相同性より、D-digitoxose moietyを生産する際のD-glucose-1-phosphateよりNDP-D-glucoseへと変換するNDP-D-glucose synthaseであると予想している。 Related Reference ACC Q9AGY4 PmId PMID 12147463: Homologs of the Rml enzymes from Salmonella enterica are responsible for dTDP-beta-L-rhamnose biosynthesis in the gram-positive thermophile Aneurinibacillus thermoaerophilus DSM 10155. (Appl Environ Microbiol. , 2002) Curator's comment: <Glucose-1-phosphate thymidylyltransferase (rmlA), Aneurinibacillus thermoaerophilus, BLAST 26; id=58%> Glucose-1-phosphate thymidylyltransferase (rmlA)をE. coliで発現させ、活性等の諸性質について調べている。
- lipDig2 (Alip_00090, DQ176871 12273-11305, -): putative dTDP-glucose 4,6-dehydratase. D-digitoxose; 2.3 modification addition of sugar moiety; EC 4.2.1.46
  note: putative 4,6-dehydratase
  PMID 16723573: Biosynthetic gene cluster for the polyenoyltetramic acid alpha-lipomycin. (Antimicrob Agents Chemother. , 2006) Curator's comment: alpha-lipomycin生合成遺伝子クラスターに関する文献。 lipDig2(322 aa): 4,6-Dehydratase lipDig2 自体の機能実験は行われていないが相同性より、D-digitoxose moietyを生産する際のNDP-D-glucoseよりNDP-4-keto-6-deoxy-D-glucoseへと変換するNDP-hexose-4,6-dehydrataseであると予想している。 Related Reference ACC Q54116 PmId PMID 7883182: Cloning of the genes encoding thymidine diphosphoglucose 4,6-dehydratase and thymidine diphospho-4-keto-6-deoxyglucose 3,5-epimerase from the erythromycin-producing Saccharopolyspora erythraea. (Gene. , 1995) Curator's comment: <dTDP-glucose 4,6-dehydratase (gdh), Saccharopolyspora erythraea, BLAST 16; id=62%> gdhをE.coliで発現、抽出、精製して活性確認。
- lipMt (Alip_00100, DQ176871 12641-13666, +): putative methyltransferase. glutamic acid; 2.1 modification addition of extender units; EC 2.1.1.-
  note: putative N-methyltransferase
  PMID 16723573: Biosynthetic gene cluster for the polyenoyltetramic acid alpha-lipomycin. (Antimicrob Agents Chemother. , 2006) Curator's comment: alpha-lipomycin生合成遺伝子クラスターに関する文献。 lipMt(341 aa): methyltransferase 相同性よりmethyltransferaseであると予測している。 lipMt挿入破壊株はlipomycin非産生となり、lipMtを相補するとlipomycin産生を回復することから、glutamic acidのN-methylationがbeta-lipomycin生産には必須。 また、lipM変異株にN-methylated glutamic acidを加えてもlipomycinの生産が確認できなかったことから、glutamic acidはNRPSの基質として結合してから、その場でN-methylationが生じると考察している。 Related Reference ACC P16559 PmId PMID 1548230: Nucleotide sequence of the tcmII-tcmIV region of the tetracenomycin C biosynthetic gene cluster of Streptomyces glaucescens and evidence that the tcmN gene encodes a multifunctional cyclase-dehydratase-O-methyl transferase. (J Bacteriol. , 1992) Curator's comment: Blast 49th, 33%, 1e-33, C末hit Streptomyces glaucescens_tcmN Multifunctional cyclase-dehydratase-3-O-methyl transferase tcmN S.glaucescens由来の抗生剤tetracenomycin C (Tcm C)合成に関わる遺伝子の一つ、tcmNに関する実験論文。 Tcm CのC-3 OH基のメチル化に影響のあるtcmII, IV mutantでは、tcmII, IV領域に不全がある。 この領域からORF(tcmN)を同定。 tcmNを含むfragmentでこれらmutantsは相補される。 tcmNのN末側は117codonsまで削除されてもレベルは低下するものの相補が可能。 逆にC末側の削除は21codonsでも両mutantsの相補が激減する。 (と、本文にあるが、結果を示すTABLE 2からはそれを読み取れない。) 以上から、 ・tcmNの翻訳が1つ以上の内部positionで開始できること、 ・vivoではposition 118がstart siteとして使用されること、 ・C末側は3-O-methyltransferaseをコードすること、 ・N末側は3-O-methyltransferase不全の相補に関連しないこと、 が示唆されている。 ACC Q7X2G8 NITE Gilvo_00100 PmId PMID 22800463: Roles of the synergistic reductive O-methyltransferase Gi
- lipX2 (Alip_00110, DQ176871 13678-14511, +): putative cyclase. tetramic acid moiety; 3.4 other modification
  PMID 16723573: Biosynthetic gene cluster for the polyenoyltetramic acid alpha-lipomycin. (Antimicrob Agents Chemother. , 2006) PMID 25621700: Discovery of a new family of Dieckmann cyclases essential to tetramic acid and pyridone-based natural products biosynthesis. (Org Lett. , 2015) Curator's comment: [PMID: 16723573](2006) alpha-lipomycin生合成遺伝子クラスターに関する文献。 lipX2(277 aa) lipX2 自体の機能は予測されておらず、S. avermitilis MA4680のputative nonribosomal peptide synthetaseの一部やXanthomonas axonopodis pv. citri strain 306のSyrE2と似ている旨の記載がある。SyrE2はadenylate-forming enzymes superfamilyに属することから、LipX2はLipNrpsのPCPに結合する前のグルタミン酸のadenylationに関与している可能性があるとしている。 --- [PMID: 25621700](2015) 遺伝子不活化と相補、合成類似物とのin vitro生化学アッセイ、点変異、系統樹解析から、TrdC, SlgL, LipX2, KirHI, FacHI が二次代謝の際にテトラミン酸とピリドンの部分の骨格形成を触媒するDieckmann cyclasesの新規familyであると導いている。 主に実験に使用されているのはTrdCである。LipX2については配列解析のみ。 Related Reference ACC F1DI35 PmId PMID 25621700: Discovery of a new family of Dieckmann cyclases essential to tetramic acid and pyridone-based natural products biosynthesis. (Org Lett. , 2015) Curator's comment: BLAST id40% Streptomyces sp. SCSIO1666 TrdC 遺伝子不活化と相補、合成類似物とのin vitro生化学アッセイ、点変異、系統樹解析から、TrdC, SlgL, LipX2, KirHI, FacHI が二次代謝の際にテトラミン酸とピリドンの部分の骨格形成を触媒するDieckmann cyclasesの新規familyであると導いている。 主に実験に使用されているTrdCのentry。
- lipNrps (Alip_00120, DQ176871 14608-16851, +): non-ribosomal peptide synthetase. glutamic acid; 1.2 NRPS
  note: putative non-ribosomal peptide synthetase
  modules and substrates: 8
  domain order (lower case is inactive): C - A - PCP
  PMID 16723573: Biosynthetic gene cluster for the polyenoyltetramic acid alpha-lipomycin. (Antimicrob Agents Chemother. , 2006) Curator's comment: alpha-lipomycin生合成遺伝子クラスターに関する文献。 lipNrps(747 aa): NRPS lipNrpsの挿入破壊株を作成し、この変異株ではlipomycinが生産されないことを確認している。 →LipNrpsはlipomycin生産に必須の遺伝子。 また、lipomycinの構造からLipNrpsの基質としてglutamic acidを予想している。
- lipPks1 (Alip_00130, DQ176871 16927-23706, +): polyketide synthase. 1.1 PKS
  note: putative type I polyketide synthase
  modules and substrates: 0 isobutyryl-CoA; 1 methylmalonyl-CoA
  domain order (lower case is inactive): AT - ACP - KS - AT - KR - ACP
  PMID 16723573: Biosynthetic gene cluster for the polyenoyltetramic acid alpha-lipomycin. (Antimicrob Agents Chemother. , 2006) PMID 23692164: Broad substrate specificity of the loading didomain of the lipomycin polyketide synthase. (Biochemistry. , 2013) PMID 24169801: Enzyme analysis of the polyketide synthase leads to the discovery of a novel analog of the antibiotic alpha-lipomycin. (J Antibiot (Tokyo). , 2014) PMID 26976746: Alteration of Polyketide Stereochemistry from anti to syn by a Ketoreductase Domain Exchange in a Type I Modular Polyketide Synthase Subunit. (Biochemistry. , 2016) Curator's comment: [PMID:16723573](2006) alpha-lipomycin生合成遺伝子クラスターに関する文献。 lipPks1(2,259 aa): PKS I alpha-lipomycinを合成するPKSをコードする。 starter unitはisobutyryl-CoA --- [PMID:23692164](2013) abstract 6-deoxyerythronolide B synthase由来のTE domainを含むrecombinant LipPks1をE.coliで産生させ、その基質特異性をin vitroで検証。 isobutyryl-CoAを含むいくつかのacyl-CoAsがstarter基質として受け入れられたが、acetyl-CoAでの産物は観察されなかった。 --- [PMID:24169801](2014) [PMID:23692164]において、LipPks1はisobutyryl-CoAを含むいくつかの異なるacyl-CoAsをstarter基質として受け入れることができ、その中でも2-methylbutyryl-CoAのkcat/Km値はisobutyryl-CoAの値に匹敵することが報告された。 そこで2-methylbutyryl-CoAのよく知られた前駆体であるisoleucineの存在下でS. aureofaciens Tu117を育てたところ、新規alpha-lipomycin類似体 21-methyl-alpha-lipomycinを分離することができた。この類似体は、alpha-lipomycinと変わらない抗菌活性を示した。 このように、種々の同定可能な薬剤候補を増やして薬剤発見を促進するためには、PKSs loading didomainのin vitro kinetic parametersを測定することが重要である。
- lipPks2 (Alip_00140, DQ176871 23820-34568, +): polyketide synthase. 1.1 PKS
  note: putative type I polyketide synthase
  modules and substrates: 2 methylmalonyl-CoA; 3 malonyl-CoA
  domain order (lower case is inactive): KS - AT - DH - KR - ACP - KS - AT - DH - KR - ACP
  PMID 16723573: Biosynthetic gene cluster for the polyenoyltetramic acid alpha-lipomycin. (Antimicrob Agents Chemother. , 2006) Curator's comment: alpha-lipomycin生合成遺伝子クラスターに関する文献。 lipPks2(3,582 aa): PKS I alpha-lipomycinを合成するPKSをコードする。
- lipPks3 (Alip_00150, DQ176871 34627-45465, +): polyketide synthase. 1.1 PKS
  note: putative type I polyketide synthase
  modules and substrates: 4 malonyl-CoA; 5 malonyl-CoA
  domain order (lower case is inactive): KS - AT - DH - KR - ACP - KS - AT - DH - KR - ACP
  PMID 16723573: Biosynthetic gene cluster for the polyenoyltetramic acid alpha-lipomycin. (Antimicrob Agents Chemother. , 2006) Curator's comment: alpha-lipomycin生合成遺伝子クラスターに関する文献。 lipPks3(3,612 aa): PKS I alpha-lipomycinを合成するPKSをコードする。
- lipPks4 (Alip_00160, DQ176871 45491-55324, +): polyketide synthase. 1.1 PKS
  note: putative type I polyketide synthase
  modules and substrates: 6 malonyl-CoA; 7 malonyl-CoA
  domain order (lower case is inactive): KS - AT - DH - KR - ACP - KS - AT - kr - ACP
  PMID 16723573: Biosynthetic gene cluster for the polyenoyltetramic acid alpha-lipomycin. (Antimicrob Agents Chemother. , 2006) Curator's comment: alpha-lipomycin生合成遺伝子クラスターに関する文献。 lipPks4(3,277 aa): PKS I alpha-lipomycinを合成するPKSをコードする。 LipPks4 module VII のNADPH binding potential motif (GxGxxGxxxA)に2つの非保存的な置換がある(GxDxxRxxxA)。 また、invariant arginineを持つLx(S,G)RxG motifもmodule VII にはない。 よってinactiveであると考えられる。
- lipTe (Alip_00170, DQ176871 55363-56112, +): putative type II thioesterase. type II thioesterase; 1.4 Other
  note: putative type II thioesterase
  PMID 16723573: Biosynthetic gene cluster for the polyenoyltetramic acid alpha-lipomycin. (Antimicrob Agents Chemother. , 2006) Curator's comment: alpha-lipomycin生合成遺伝子クラスターに関する文献。 lipTe(249 aa): thioesterase lipTe自体の機能実験は行われていないが相同性より、type II thioesteraseであると予想している。 Related Reference ACC Q7BUF9 NITE Rifam_00540 PmId PMID 19103602: Structure and functional analysis of RifR, the type II thioesterase from the rifamycin biosynthetic pathway. (J Biol Chem. , 2009) Curator's comment: 12th, 57%, 2e-69 Amycolatopsis mediterranei_rifR RifR [Rifam_00540]type II thioesterase orf12=rifR RifRは、acyl-CoAsよりもacyl carrier domainのphosphopantetheinyl armからのacyl unitsを加水分解する(Steady-state kinetics)。 helical lidの運動が、RifR active siteへの基質のアクセスを調節する(立体構造解析)。 RifRがCoA基質よりACP基質への反応を好むことは、type II thioesteraseがcarrier domainsから異常unitsを除くようなhousekeeping functionsをすると考えられていることに一致する。 ACC Q846W2 NITE Monen_00290 PmId PMID 16984884: Identification of NanE as the thioesterase for polyether chain release in nanchangmycin biosynthesis. (Chem Biol. , 2006) Curator's comment: 24th, 55%, 1e-65 Streptomyces cinnamonensis_monAX Thioesterase [Monen_00290]type II thioesterase 対照実験として。 MonAXはdiketide-SNACを加水分解したが、polyether-SNACを加水分解しなかった。 よって、polyether鎖の放出には関与しない。 ACC Q6W5Q5 NITE FR008_00110 PmId PMID 18836004: Selective removal of aberrant extender units by a type II thioesterase for efficient FR-008/candicidin biosynthesis in Streptomyces sp. strain FR-008. (Appl Environ Microbiol. , 2008) Curator's comment: 38th, 52%
- lipX3 (Alip_00180, DQ176871 61779-57097, -): hypothetical protein. 5.4 hypothetical protein
  PMID 16723573: Biosynthetic gene cluster for the polyenoyltetramic acid alpha-lipomycin. (Antimicrob Agents Chemother. , 2006) Curator's comment: alpha-lipomycin生合成遺伝子クラスターに関する文献。 lipX3(1,560 aa) lipX3自体の機能は予測されておらず、文献中では様々な生物種のRhs protein、特にS. avermitilis MA4680の putative Rhs proteinに似ているとの記載があるのみ。
- lipX4 (Alip_00190, DQ176871 63125-61941, -): putative S12 family peptidase. 5.1 general function
  PMID 16723573: Biosynthetic gene cluster for the polyenoyltetramic acid alpha-lipomycin. (Antimicrob Agents Chemother. , 2006) Curator's comment: alpha-lipomycin生合成遺伝子クラスターに関する文献。 lipX4(394 aa) lipX4自体の機能は予測されておらず、文献中ではS. fradiaeのdipeptidil carboxypeptidase DdcAに似ているとの記載のみ。 Related Reference ACC P94288 PmId PMID 8939979: An alkaline D-stereospecific endopeptidase with beta-lactamase activity from Bacillus cereus. (J Biol Chem. , 1996) Curator's comment: <Alkaline D-peptidase(adp), Bacillus cereus, BLAST 181; id=38%> Bacillus cereusにおける、菌体外に分泌される新規のAlkaline D-Stereospecific Endopeptidaseに関する文献。培養液より酵素を精製し、諸性質を調べている。また、遺伝子をクローニングしている。 この酵素はampicillinやpenicillin Gに対してbeta-lactamase 活性を有しており、carboxypeptidase DD や D-aminopeptidase活性は測定されなかった事が示されている。 ACC Q93I82 PmId PMID 14612229: Genes for an alkaline D-stereospecific endopeptidase and its homolog are located in tandem on Bacillus cereus genome. (FEMS Microbiol Lett. , 2003) Curator's comment: <Alkaline D-peptidase homolog(adp2), Bacillus cereus, BLAST 210; id=40%> Bacillus cereusにおいて、Alkaline D-peptidase homolog (adp2)の遺伝子をクローニングして、Escherichia coli でリコンビナントとして発現させて精製し、諸性質を調べている。 Adp2は(D-Phe)3, (D-Phe)4, (D-Phe)6に対してはhydrolyzing activity を示したが、(L-Phe)4, D-Phe-NH2, L-Phe-NH2に対しては活性を持たなかった事が示されている。 ACC P15555 PmId PMID 3830154: Primary structure of the Streptomyces R61 extracellular DD-peptidase. 1. Cloning into Streptomyces lividans and nucleotide sequence of the gene. (Eur J Biochem. , 1987) PMID 3030739: Primary structure of the
- lipDig3 (Alip_00200, DQ176871 64303-63320, -): putative NDP-hexose C-3 ketoreductase. D-digitoxose axial-OH; 2.3 modification addition of sugar moiety
  note: putative 3-ketoreductase
  PMID 16723573: Biosynthetic gene cluster for the polyenoyltetramic acid alpha-lipomycin. (Antimicrob Agents Chemother. , 2006) Curator's comment: alpha-lipomycin生合成遺伝子クラスターに関する文献。 lipDig3(327 aa): 3-ketoreductase lipDig3 自体の機能実験は行われていないが相同性より、D-digitoxose moietyを生産する際の NDP-3,4-diketo-2,6-dideoxy-D-glucose → NDP-4-keto-2,6-dideoxy-D-allose へと変換する反応を司ると予想している。 Related Reference ACC Q9XC70 PmId PMID 16448097: A two-stage one-pot enzymatic synthesis of TDP-L-mycarose from thymidine and glucose-1-phosphate. (J Am Chem Soc. , 2006) Curator's comment: <NDP-hexose 2,3-enoyl reductase TylCII (TylC1), Streptomyces fradiae, BLAST 23; id=59%> -- [PMIDなし]Biosynthesis of Mycarose: Isolation and Characterization of Enzymes Involved in the C-2 Deoxygenation. J Am Chem Soc 1999 TylX3をdTDP-D-glucoseを4,6-dehydrataseで処理した基質と反応するとmaltol産生。これは予測された不安定なdehydration産物の分解の結果であると示唆される。 TylX3にTylC1, NADPHを加えて反応すると、C-3 OH基がaxialなdTDP-2,6-dideoxy-D-glycero-D-glycero-4-hexuloseを産生。 この産物のC-2のHはequatrial positionであることが重水素の取り込みで確認されたので、C-2の立体配置は保持されており、水素化物がNADPHから不安定中間体のC-3 positionへ移されることがほのめかされる。 -- [PMID:16448097]上記論文の引用あり。
- lipDig4 (Alip_00210, DQ176871 65414-64347, -): putative NDP-hexose C-4 ketoreductase. D-digitoxose; 2.3 modification addition of sugar moiety
  note: putative 4-ketoreductase
  PMID 16723573: Biosynthetic gene cluster for the polyenoyltetramic acid alpha-lipomycin. (Antimicrob Agents Chemother. , 2006) Curator's comment: alpha-lipomycin生合成遺伝子クラスターに関する文献。 lipDig4(355 aa): 4-ketoreductase lipDig4自体の機能実験は行われていないが相同性より、D-digitoxose moietyを生産する最終段階の NDP-4-keto-2,6-dideoxy-D-allose → NDP-D-digitoxose へと変換する反応を司ると予想している。 Related Reference ACC Q331Q7 PmId PMID 17053005: Biosynthesis of dTDP-6-deoxy-beta-D-allose, biochemical characterization of dTDP-4-keto-6-deoxyglucose reductase (GerKI) from Streptomyces sp. KCTC 0041BP. (Glycobiology. , 2007) Curator's comment: <Hexose-4-ketoreductase (gerK1), Streptomyces sp. KCTC 0041BP, BLAST 3; id=52%> gerK1の遺伝子をE. coliで発現させて、その機能を調べている。 dTDP-4-keto-6-deoxy-D-alloseの4-keto carbonを、C3 positionのhydroxyl groupがaxial configurationの時のみreductionすることが示されている。 GerF (dTDP-4-keto-6-deoxyglucose 3-epimerase)存在下で以下の反応を司る。 dTDP-4-keto-6-deoxyglucose → dTDP-6-deoxy-b-D-allose
- lipDig5 (Alip_00220, DQ176871 66871-65411, -): putative NDP-hexose 2,3-dehydratase. D-digitoxose; 2.3 modification addition of sugar moiety

PKS Type: PKS-NRPS hybrid
Starter Unit: isobutyryl-CoA
Chain Length: 8
Sugar Unit: D-digitoxose
Classification: Linear Polyene, Peptide-Polyketide Hybrid
Activity: Antibacterial
Composition: C32H45NO9, Alpha-lipomycin

References
Biosynthetic gene cluster for the polyenoyltetramic acid alpha-lipomycin. Bihlmaier C, Welle E, Hofmann C, Welzel K, Vente A, Breitling E, Muller M, Glaser S, Bechthold A. Antimicrob Agents Chemother. 50 (2006) 2113-21, PMID 16723573
Characterization and analysis of the regulatory network involved in control of lipomycin biosynthesis in Streptomyces aureofaciens Tu117. Horbal L, Rebets Y, Rabyk M, Luzhetskyy A, Ostash B, Welle E, Nakamura T, Fedorenko V, Bechthold A. Appl Microbiol Biotechnol. 85 (2010) 1069-79, PMID 19585113
Broad substrate specificity of the loading didomain of the lipomycin polyketide synthase. Yuzawa S, Eng CH, Katz L, Keasling JD. Biochemistry. 52 (2013) 3791-3, PMID 23692164
Enzyme analysis of the polyketide synthase leads to the discovery of a novel analog of the antibiotic alpha-lipomycin. Yuzawa S, Eng CH, Katz L, Keasling JD. J Antibiot (Tokyo). 67 (2014) 199-201, PMID 24169801
Discovery of a new family of Dieckmann cyclases essential to tetramic acid and pyridone-based natural products biosynthesis. Gui C, Li Q, Mo X, Qin X, Ma J, Ju J. Org Lett. 17 (2015) 628-31, PMID 25621700
Alteration of Polyketide Stereochemistry from anti to syn by a Ketoreductase Domain Exchange in a Type I Modular Polyketide Synthase Subunit. Eng CH, Yuzawa S, Wang G, Baidoo EE, Katz L, Keasling JD. Biochemistry. 55 (2016) 1677-80, PMID 26976746